Acrylamide (part 2 of 4)
Rattus norvegicus, Comparative Toxicogenomics Database, MeSH D020106

- Cat (PMID 29913234)
- Gpt (PMID 29658313)

Acrylamide results in increased expression of protein modified form:
- Mapk1, Mapk3, Mapk8, Mapk9 (PMID 29426002)

Acrylamide affects the expression of protein:
- Gucy1a1, Gucy1b1 (PMID 19903525)
- Keap1 (PMID 29426002)

Acrylamide results in increased cleavage of protein:
- Casp12 (PMID 38740238)
- Casp3 (PMID 38043637)

Acrylamide results in decreased expression of:
- Slc18a2, Slc6a3 (PMID 25943760)

Acrylamide results in increased mutagenesis of gene:
- Hprt1 (PMID 20200216)

Acrylamide results in increased expression of protein alternative form:
- Xbp1 (PMID 38740238)

Interactions in context:
- Curcumin inhibits the reaction [Acrylamide results in increased activity of ACHE protein] (PMID 25199698)
- geraniol inhibits the reaction [Acrylamide results in increased activity of ACHE protein] (PMID 25199698)
- Rutin inhibits the reaction [Acrylamide results in increased expression of ACHE protein] (PMID 36657526)
- Taurine inhibits the reaction [Acrylamide results in decreased phosphorylation of AKT1 protein] (PMID 29607694)
- vinpocetine inhibits the reaction [Acrylamide results in decreased expression of ALB protein] (PMID 38348719)
- GSK2656157 inhibits the reaction [[INS co-treated with Acrylamide] results in increased expression of ATF4 protein] (PMID 38604440)
- [INS co-treated with Acrylamide] results in increased expression of ATF4 protein (PMID 38604440)
- INS promotes the reaction [Acrylamide results in increased expression of ATF4 mRNA] (PMID 38604440)
- salubrinal inhibits the reaction [Acrylamide results in increased expression of ATF4 protein] (PMID 38604440)
- alpha-Tocopherol inhibits the reaction [Acrylamide results in increased expression of BAX protein] (PMID 38242491)
- epigallocatechin gallate inhibits the reaction [Acrylamide results in increased expression of BAX mRNA] (PMID 27920337)
- epigallocatechin gallate inhibits the reaction [Acrylamide results in increased expression of BAX protein] (PMID 28056603)
- GSK2656157 inhibits the reaction [[INS co-treated with Acrylamide] results in increased expression of BAX protein] (PMID 38604440)
- [INS co-treated with Acrylamide] results in increased expression of BAX protein (PMID 38604440)
- INS promotes the reaction [Acrylamide results in increased expression of BAX mRNA] (PMID 38604440)
- naringin inhibits the reaction [Acrylamide results in increased expression of BAX protein] (PMID 36598108)
- notoginsenoside R1 inhibits the reaction [Acrylamide results in increased expression of BAX protein] (PMID 31971015)
- salubrinal inhibits the reaction [Acrylamide results in increased expression of BAX protein] (PMID 38604440)
- Taurine inhibits the reaction [Acrylamide results in increased expression of BAX protein] (PMID 29607694)
- TXN1 protein inhibits the reaction [Acrylamide results in increased expression of BAX protein] (PMID 31971015)
- epigallocatechin gallate inhibits the reaction [Acrylamide results in decreased expression of BCL2 protein] (PMID 28056603)
- INS promotes the reaction [Acrylamide results in decreased expression of BCL2 mRNA] (PMID 38604440)
- notoginsenoside R1 inhibits the reaction [Acrylamide results in decreased expression of BCL2 protein] (PMID 31971015)
- Taurine inhibits the reaction [Acrylamide results in decreased expression of BCL2 protein] (PMID 29607694)
- TXN1 protein inhibits the reaction [Acrylamide results in decreased expression of BCL2 protein] (PMID 31971015)
- alpha-Tocopherol inhibits the reaction [Acrylamide results in decreased expression of BCL2L1 protein] (PMID 38242491)
- ferrostatin-1 promotes the reaction [Acrylamide results in increased expression of BDNF mRNA] (PMID 36154307)
- 3-methyladenine inhibits the reaction [Acrylamide results in increased expression of BECN1 protein] (PMID 33545342)
- PRKCD protein affects the reaction [Acrylamide results in increased expression of BECN1 protein] (PMID 33545342)
- Selenium inhibits the reaction [Acrylamide results in increased expression of BECN1 protein] (PMID 37987225)
- calpeptin inhibits the reaction [Acrylamide results in increased expression of CAPN1 protein] (PMID 30096436)
- Acrylamide results in increased expression of and results in increased cleavage of CAPN2 protein (PMID 37353096)
- calpeptin inhibits the reaction [Acrylamide results in increased expression of CAPN2 protein] (PMID 29524570, 30096436)
- [elaidic acid co-treated with Acrylamide] results in increased cleavage of CASP12 protein (PMID 38740238)
- [Acrylamide co-treated with INS protein] results in increased expression of CASP3 protein (PMID 38604440)
- Azithromycin inhibits the reaction [Acrylamide results in increased cleavage of CASP3 protein] (PMID 38043637)
- [elaidic acid co-treated with Acrylamide] results in increased cleavage of CASP3 protein (PMID 38740238)
- epigallocatechin gallate inhibits the reaction [Acrylamide results in increased activity of CASP3 protein] (PMID 27920337)
- epigallocatechin gallate inhibits the reaction [Acrylamide results in increased expression of CASP3 protein] (PMID 28056603)
- ERN1 protein promotes the reaction [[INS co-treated with Acrylamide] results in increased cleavage of CASP3 protein] (PMID 38604440)
- [INS co-treated with Acrylamide] results in increased cleavage of CASP3 protein (PMID 38604440)
- INS promotes the reaction [Acrylamide results in increased expression of CASP3 mRNA] (PMID 38604440)
- naringin inhibits the reaction [Acrylamide results in increased expression of CASP3 protein] (PMID 36598108)
- notoginsenoside R1 inhibits the reaction [Acrylamide results in increased expression of CASP3 protein] (PMID 31971015)
- Taurine inhibits the reaction [Acrylamide results in increased activity of CASP3 protein] (PMID 29607694)
- TXN1 protein inhibits the reaction [Acrylamide results in increased expression of CASP3 protein] (PMID 31971015)
- vinpocetine inhibits the reaction [Acrylamide results in increased expression of CASP3 protein] (PMID 38348719)
- Vitamin E inhibits the reaction [Acrylamide results in increased cleavage of CASP3 protein] (PMID 38043637)
- alpha-Tocopherol inhibits the reaction [Acrylamide results in increased expression of CASP9 protein] (PMID 38242491)
- notoginsenoside R1 inhibits the reaction [Acrylamide results in increased expression of CASP9 protein] (PMID 31971015)
- TXN1 protein inhibits the reaction [Acrylamide results in increased expression of CASP9 protein] (PMID 31971015)
- Acrylamide results in increased expression of and results in increased cleavage of CAST protein (PMID 37353096)
- [Acrylamide co-treated with Aluminum Chloride] results in decreased activity of CAT protein (PMID 25858877)
- [Aluminum Chloride co-treated with Acrylamide] results in decreased expression of CAT protein (PMID 25934431)
- boric acid inhibits the reaction [Acrylamide results in increased activity of CAT protein] (PMID 29913234)
- epigallocatechin gallate inhibits the reaction [Acrylamide results in decreased activity of CAT protein] (PMID 28056603)
- naringin inhibits the reaction [Acrylamide results in decreased activity of CAT protein] (PMID 36598108)
- Selenium inhibits the reaction [Acrylamide results in decreased activity of CAT protein] (PMID 37987225)
- [Acrylamide co-treated with INS protein] results in decreased activity of CAT1 protein (PMID 38604440)
- [FOXO3 mRNA co-treated with Acrylamide] results in decreased expression of CCND1 protein (PMID 33582169)
- FOXO3 protein promotes the reaction [Acrylamide results in decreased expression of CCND1 mRNA] (PMID 33582169)
- MIR193B mRNA inhibits the reaction [Acrylamide results in decreased expression of CCND1 mRNA] (PMID 33582169)
- MIR193B mRNA inhibits the reaction [Acrylamide results in decreased expression of CCND1 protein] (PMID 33582169)
- [Acrylamide co-treated with INS protein] results in increased expression of CD36 mRNA (PMID 38604440)
- calpeptin inhibits the reaction [Acrylamide results in increased expression of CDK5 protein] (PMID 30096436)
- [FOXO3 mRNA co-treated with Acrylamide] results in increased expression of CDKN1A protein (PMID 33582169)
- FOXO3 protein promotes the reaction [Acrylamide results in increased expression of CDKN1A mRNA] (PMID 33582169)
- MIR193B mRNA inhibits the reaction [Acrylamide results in increased expression of CDKN1A mRNA] (PMID 33582169)
- MIR193B mRNA inhibits the reaction [Acrylamide results in increased expression of CDKN1A protein] (PMID 33582169)
- NTF3 protein inhibits the reaction [Acrylamide results in decreased activity of CHAT protein] (PMID 11779407)
- Rutin inhibits the reaction [Acrylamide results in decreased expression of CHAT protein] (PMID 36657526)
- epigallocatechin gallate inhibits the reaction [Acrylamide results in increased expression of CYCS protein] (PMID 28056603)
- naringin inhibits the reaction [Acrylamide results in decreased expression of CYP17A1 mRNA] (PMID 36598108)
- Selenium inhibits the reaction [Acrylamide results in decreased expression of CYP17A1 mRNA] (PMID 37987225)
- acadesine inhibits the reaction [Acrylamide results in increased expression of CYP2E1 protein] (PMID 33545342)
- Acrylamide promotes the reaction [elaidic acid results in increased expression of CYP2E1 protein] (PMID 38740238)
- elaidic acid promotes the reaction [Acrylamide results in increased expression of CYP2E1 protein] (PMID 38740238)
- 4-phenylbutyric acid inhibits the reaction [Acrylamide promotes the reaction [elaidic acid results in increased expression of DDIT3 protein]] (PMID 38740238)
- 4-phenylbutyric acid inhibits the reaction [elaidic acid promotes the reaction [Acrylamide results in increased expression of DDIT3 protein]] (PMID 38740238)
- Acrylamide promotes the reaction [elaidic acid results in increased expression of DDIT3 protein] (PMID 38740238)
- elaidic acid promotes the reaction [Acrylamide results in increased expression of DDIT3 protein] (PMID 38740238)
- GSK2656157 inhibits the reaction [[INS co-treated with Acrylamide] results in increased expression of DDIT3 protein] (PMID 38604440)
- [INS co-treated with Acrylamide] results in increased expression of DDIT3 protein (PMID 38604440)
- INS promotes the reaction [Acrylamide results in increased expression of DDIT3 mRNA] (PMID 38604440)
- salubrinal inhibits the reaction [Acrylamide results in increased expression of DDIT3 protein] (PMID 38604440)
- 4-phenylbutyric acid inhibits the reaction [[INS co-treated with Acrylamide] results in increased phosphorylation of EIF2A protein] (PMID 38604440)
- Acetylcysteine inhibits the reaction [[INS co-treated with Acrylamide] results in increased phosphorylation of EIF2A protein] (PMID 38604440)
- GSK2656157 inhibits the reaction [[INS co-treated with Acrylamide] results in increased phosphorylation of EIF2A protein] (PMID 38604440)
- [INS co-treated with Acrylamide] results in increased phosphorylation of EIF2A protein (PMID 38604440)
- INS promotes the reaction [Acrylamide results in increased expression of EIF2A mRNA] (PMID 38604440)
- 4-phenylbutyric acid inhibits the reaction [[INS co-treated with Acrylamide] results in increased phosphorylation of EIF2AK3 protein] (PMID 38604440)
- Acetylcysteine inhibits the reaction [[INS co-treated with Acrylamide] results in increased phosphorylation of EIF2AK3 protein] (PMID 38604440)
- [INS co-treated with Acrylamide] results in increased phosphorylation of EIF2AK3 protein (PMID 38604440)
- INS promotes the reaction [Acrylamide results in increased expression of EIF2AK3 mRNA] (PMID 38604440)
- 4-phenylbutyric acid inhibits the reaction [[INS co-treated with Acrylamide] results in increased phosphorylation of ERN1 protein] (PMID 38604440)
- Acetylcysteine inhibits the reaction [[INS co-treated with Acrylamide] results in increased phosphorylation of ERN1 protein] (PMID 38604440)
- Acrylamide promotes the reaction [elaidic acid results in increased phosphorylation of ERN1 protein] (PMID 38740238)
- elaidic acid promotes the reaction [Acrylamide results in increased phosphorylation of ERN1 protein] (PMID 38740238)
- ERN1 protein promotes the reaction [[INS co-treated with Acrylamide] results in increased expression of TRAF2 protein] (PMID 38604440)
- [INS co-treated with Acrylamide] results in increased phosphorylation of ERN1 protein (PMID 38604440)
- INS promotes the reaction [Acrylamide results in increased expression of ERN1 mRNA] (PMID 38604440)
- [MIR193B mRNA co-treated with Acrylamide] results in decreased expression of FOXO3 protein (PMID 33582169)
- MIR193B mRNA inhibits the reaction [Acrylamide results in increased expression of FOXO3 mRNA] (PMID 33582169)
- naringin inhibits the reaction [Acrylamide results in decreased expression of FSHB protein] (PMID 36598108)
- Selenium inhibits the reaction [Acrylamide results in decreased expression of FSHB protein] (PMID 37987225)
- [Acrylamide co-treated with INS protein] results in increased expression of G6PC mRNA (PMID 38604440)
- [Acrylamide co-treated with INS protein] results in decreased expression of GCK protein (PMID 38604440)
- ferrostatin-1 promotes the reaction [Acrylamide results in increased expression of GDNF mRNA] (PMID 36154307)
- [Acrylamide co-treated with INS protein] results in increased activity of GOT1 protein (PMID 38604440)
- [Acrylamide co-treated with INS protein] results in increased activity of GPT protein (PMID 38604440)
- [Acrylamide co-treated with INS protein] results in decreased activity of GPX1 protein (PMID 38604440)
- epigallocatechin gallate inhibits the reaction [Acrylamide results in decreased activity of GPX1 protein] (PMID 28056603)
- Selenium inhibits the reaction [Acrylamide results in increased expression of H2AX protein] (PMID 37987225)
- vinpocetine inhibits the reaction [Acrylamide results in increased expression of HAVCR1 protein] (PMID 38348719)
- pyrazolanthrone inhibits the reaction [Acrylamide results in increased expression of HMOX1 mRNA] (PMID 29426002)
- U 0126 inhibits the reaction [Acrylamide results in increased expression of HMOX1 mRNA] (PMID 29426002)
- [Acrylamide co-treated with INS protein] results in decreased expression of HNF4A mRNA (PMID 38604440)
- Selenium inhibits the reaction [Acrylamide results in decreased expression of HSD17B3 mRNA] (PMID 37987225)
- 4-phenylbutyric acid inhibits the reaction [Acrylamide promotes the reaction [elaidic acid results in increased expression of HSPA5 protein]] (PMID 38740238)
- 4-phenylbutyric acid inhibits the reaction [elaidic acid promotes the reaction [Acrylamide results in increased expression of HSPA5 protein]] (PMID 38740238)
- 4-phenylbutyric acid inhibits the reaction [[INS co-treated with Acrylamide] results in increased expression of HSPA5 protein] (PMID 38604440)
- Acetylcysteine inhibits the reaction [[INS co-treated with Acrylamide] results in increased expression of HSPA5 protein] (PMID 38604440)
- Acrylamide promotes the reaction [elaidic acid results in increased expression of HSPA5 protein] (PMID 38740238)
- elaidic acid promotes the reaction [Acrylamide results in increased expression of HSPA5 protein] (PMID 38740238)
- [INS co-treated with Acrylamide] results in increased expression of HSPA5 protein (PMID 38604440)
- INS promotes the reaction [Acrylamide results in increased expression of HSPA5 mRNA] (PMID 38604440)
- Tacrolimus inhibits the reaction [Acrylamide results in decreased expression of HSPA8 protein] (PMID 15081597)
- Acrylamide promotes the reaction [elaidic acid promotes the reaction [ITPR1 protein binds to HSPA9 protein]] (PMID 38740238)
- Acrylamide promotes the reaction [elaidic acid promotes the reaction [VDAC1 protein binds to HSPA9 protein]] (PMID 38740238)
- Acrylamide promotes the reaction [ITPR1 protein binds to HSPA9 protein] (PMID 38740238)
- Acrylamide promotes the reaction [VDAC1 protein binds to HSPA9 protein] (PMID 38740238)
- elaidic acid promotes the reaction [Acrylamide promotes the reaction [ITPR1 protein binds to HSPA9 protein]] (PMID 38740238)
- elaidic acid promotes the reaction [Acrylamide promotes the reaction [VDAC1 protein binds to HSPA9 protein]] (PMID 38740238)
- boric acid inhibits the reaction [Acrylamide results in increased expression of IFNG mRNA] (PMID 29913234)
- [Acrylamide co-treated with Aluminum Chloride] results in increased expression of IL1B mRNA (PMID 25858877)
- alpha-Tocopherol inhibits the reaction [Acrylamide results in increased expression of IL1B protein] (PMID 38242491)
- [Aluminum Chloride co-treated with Acrylamide] results in increased expression of IL1B mRNA (PMID 25934431)
- boric acid inhibits the reaction [Acrylamide results in increased expression of IL1B mRNA] (PMID 29913234)
- naringin inhibits the reaction [Acrylamide results in increased expression of IL1B protein] (PMID 36598108)
- Selenium inhibits the reaction [Acrylamide results in increased expression of IL1B protein] (PMID 37987225)
- [4-(4-fluorophenyl)-2-(4-hydroxyphenyl)-5-(4-pyridyl)imidazole co-treated with Acrylamide] results in decreased expression of IL6 mRNA (PMID 29426002)
- [Acrylamide co-treated with Aluminum Chloride] results in increased expression of IL6 mRNA (PMID 25858877)
- [Aluminum Chloride co-treated with Acrylamide] results in increased expression of IL6 mRNA (PMID 25934431)
- naringin inhibits the reaction [Acrylamide results in increased expression of IL6 protein] (PMID 36598108)
- [pyrazolanthrone co-treated with Acrylamide] results in decreased expression of IL6 mRNA (PMID 29426002)
- Selenium inhibits the reaction [Acrylamide results in increased expression of IL6 protein] (PMID 37987225)
- [U 0126 co-treated with Acrylamide] results in decreased expression of IL6 mRNA (PMID 29426002)
- [Acrylamide co-treated with INS protein] results in decreased activity of SOD1 protein (PMID 38604440)
- [Acrylamide co-treated with INS protein] results in increased activity of LDH protein (PMID 38604440)
- [Acrylamide co-treated with INS protein] results in increased expression of KEAP1 mRNA (PMID 38604440)
- [Acrylamide co-treated with INS protein] results in increased expression of LPO protein (PMID 38604440)
- [Acrylamide co-treated with INS protein] results in increased expression of NFE2L2 mRNA (PMID 38604440)
- [Acrylamide co-treated with INS protein] results in increased expression of NOS1 mRNA (PMID 38604440)
- [Acrylamide co-treated with INS protein] results in increased expression of NR1H3 mRNA (PMID 38604440)
- [Acrylamide co-treated with INS protein] results in increased expression of PEPCK mRNA (PMID 38604440)
- [Acrylamide co-treated with INS protein] results in increased expression of SREBF2 mRNA (PMID 38604440)
- [Acrylamide co-treated with INS protein] results in increased expression of TNF mRNA (PMID 38604440)
- [Acrylamide co-treated with INS protein] results in increased expression of TNF protein (PMID 38604440)
- [INS co-treated with Acrylamide] results in increased expression of TRAF2 protein (PMID 38604440)
- Acrylamide results in increased ubiquitination of and results in increased degradation of ITPR3 protein (PMID 37353096)
- benzyloxycarbonylleucyl-leucyl-leucine aldehyde inhibits the reaction [Acrylamide results in decreased expression of ITPR3 protein] (PMID 37353096)
- naringin inhibits the reaction [Acrylamide results in decreased expression of LHB protein] (PMID 36598108)
- Selenium inhibits the reaction [Acrylamide results in increased expression of LHB protein] (PMID 37987225)
- calpeptin inhibits the reaction [Acrylamide results in decreased expression of MAP2 protein] (PMID 29524570)
- calpeptin inhibits the reaction [Acrylamide results in increased expression of MAP2 protein] (PMID 30096436)
- acadesine inhibits the reaction [Acrylamide results in increased phosphorylation of MAPK1 protein] (PMID 33545342)
- PRKCA protein affects the reaction [Acrylamide results in increased phosphorylation of MAPK1 protein] (PMID 33545342)
- Rutin inhibits the reaction [Acrylamide results in decreased phosphorylation of MAPK1 protein] (PMID 36657526)
- naringin inhibits the reaction [Acrylamide results in increased expression of MAPK14 mRNA] (PMID 36598108)
- Selenium inhibits the reaction [Acrylamide results in increased expression of MAPK14 mRNA] (PMID 37987225)
- acadesine inhibits the reaction [Acrylamide results in increased phosphorylation of MAPK3 protein] (PMID 33545342)
- Rutin inhibits the reaction [Acrylamide results in decreased phosphorylation of MAPK3 protein] (PMID 36657526)
- calpeptin inhibits the reaction [Acrylamide results in increased expression of MAPT protein] (PMID 30096436)
- [Acrylamide co-treated with Aluminum Chloride] results in increased expression of MT2A mRNA (PMID 25858877)
- PRKCD protein affects the reaction [Acrylamide results in decreased phosphorylation of MTOR protein] (PMID 33545342)
- NGF protein promotes the reaction [Acrylamide results in increased expression of NEFL protein] (PMID 10678756)
- Dexamethasone inhibits the reaction [Acrylamide results in increased expression of NEFM protein] (PMID 10678756)
- Dexamethasone inhibits the reaction [NGF protein promotes the reaction [Acrylamide results in increased expression of NEFM protein]] (PMID 10678756)
- NGF protein promotes the reaction [Acrylamide results in increased expression of NEFM protein] (PMID 10678756)
- staurosporine aglycone inhibits the reaction [Acrylamide results in increased expression of NEFM protein] (PMID 10678756)
- 3-(4-methylphenylsulfonyl)-2-propenenitrile inhibits the reaction [Acrylamide results in increased expression of NFE2L2 protein] (PMID 29426002)
- 4-(4-fluorophenyl)-2-(4-hydroxyphenyl)-5-(4-pyridyl)imidazole inhibits the reaction [Acrylamide results in increased expression of NFE2L2 protein] (PMID 29426002)
- Acetylcysteine promotes the reaction [Acrylamide results in increased expression of and affects the localization of NFE2L2 protein] (PMID 29426002)
- Acrylamide results in increased expression of and affects the localization of NFE2L2 protein (PMID 29426002)
- NFE2L2 protein promotes the reaction [Acrylamide results in increased expression of RELA protein] (PMID 29426002)
- pyrazolanthrone inhibits the reaction [Acrylamide results in increased expression of NFE2L2 protein] (PMID 29426002)
- Rutin inhibits the reaction [Acrylamide results in decreased expression of NFE2L2 protein] (PMID 36657526)
- U 0126 inhibits the reaction [Acrylamide results in increased expression of NFE2L2 protein] (PMID 29426002)
- alpha-Tocopherol inhibits the reaction [Acrylamide results in increased phosphorylation of NFKBIA protein] (PMID 38242491)
- ferrostatin-1 promotes the reaction [Acrylamide results in increased expression of NGF mRNA] (PMID 36154307)
- 4-(4-fluorophenyl)-2-(4-hydroxyphenyl)-5-(4-pyridyl)imidazole inhibits the reaction [Acrylamide results in increased expression of NQO1 mRNA] (PMID 29426002)
- pyrazolanthrone inhibits the reaction [Acrylamide results in increased expression of NQO1 mRNA] (PMID 29426002)
- U 0126 inhibits the reaction [Acrylamide results in increased expression of NQO1 mRNA] (PMID 29426002)
- 3-(4-methylphenylsulfonyl)-2-propenenitrile inhibits the reaction [Acrylamide results in increased expression of RELA protein] (PMID 29426002)
- 4-(4-fluorophenyl)-2-(4-hydroxyphenyl)-5-(4-pyridyl)imidazole inhibits the reaction [Acrylamide results in increased expression of RELA protein] (PMID 29426002)
- Acetylcysteine inhibits the reaction [Acrylamide results in increased expression of and affects the localization of RELA protein] (PMID 29426002)
- Acrylamide results in increased expression of and affects the localization of RELA protein (PMID 29426002)
- boric acid inhibits the reaction [Acrylamide results in increased expression of RELA mRNA] (PMID 29913234)
- pyrazolanthrone inhibits the reaction [Acrylamide results in increased expression of RELA protein] (PMID 29426002)
- U 0126 inhibits the reaction [Acrylamide results in increased expression of RELA protein] (PMID 29426002)
- epigallocatechin gallate inhibits the reaction [Acrylamide results in decreased activity of SOD1 protein] (PMID 28056603)
- [Acrylamide co-treated with Aluminum Chloride] results in increased expression of SOD2 mRNA (PMID 25858877)
- chloroquine diphosphate promotes the reaction [Acrylamide results in increased expression of SQSTM1 protein] (PMID 33545342)
- naringin inhibits the reaction [Acrylamide results in decreased expression of STAR mRNA] (PMID 36598108)
- Selenium inhibits the reaction [Acrylamide results in decreased expression of STAR mRNA] (PMID 37987225)
- alpha-Tocopherol inhibits the reaction [Acrylamide results in increased expression of TGFB1 protein] (PMID 38242491)
- 4-(4-fluorophenyl)-2-(4-hydroxyphenyl)-5-(4-pyridyl)imidazole inhibits the reaction [Acrylamide results in increased expression of TNF mRNA] (PMID 29426002)
- Acetylcysteine inhibits the reaction [Acrylamide results in increased expression of TNF protein] (PMID 29426002)
- [Acrylamide co-treated with Aluminum Chloride] results in increased expression of TNF mRNA (PMID 25858877)
- alpha-Tocopherol inhibits the reaction [Acrylamide results in increased expression of TNF protein] (PMID 38242491)
- [Aluminum Chloride co-treated with Acrylamide] results in increased expression of TNF mRNA (PMID 25934431)
- boric acid inhibits the reaction [Acrylamide results in increased expression of TNF mRNA] (PMID 29913234)
- naringin inhibits the reaction [Acrylamide results in increased expression of TNF protein] (PMID 36598108)
- pyrazolanthrone inhibits the reaction [Acrylamide results in increased expression of TNF mRNA] (PMID 29426002)
- Selenium inhibits the reaction [Acrylamide results in increased expression of TNF protein] (PMID 37987225)
- U 0126 inhibits the reaction [Acrylamide results in increased expression of TNF mRNA] (PMID 29426002)
- naringin inhibits the reaction [Acrylamide results in increased expression of TP53 mRNA] (PMID 36598108)
- Selenium inhibits the reaction [Acrylamide results in increased expression of TP53 mRNA] (PMID 37987225)
- Acrylamide promotes the reaction [elaidic acid results in increased expression of TRAF2 protein] (PMID 38740238)
- elaidic acid promotes the reaction [Acrylamide results in increased expression of TRAF2 protein] (PMID 38740238)
- Acrylamide analog inhibits the reaction [Capsaicin results in increased activity of TRPV1 protein] (PMID 16135784)
- Acrylamide analog inhibits the reaction [Protons results in increased activity of TRPV1 protein] (PMID 16135784)
- capsazepine inhibits the reaction [Acrylamide analog inhibits the reaction [Protons results in increased activity of TRPV1 protein]] (PMID 16135784)
- N-(3-methoxyphenyl)-4-chlorocinnamanilide inhibits the reaction [Acrylamide analog inhibits the reaction [Protons results in increased activity of TRPV1 protein]] (PMID 16135784)
- calpeptin inhibits the reaction [Acrylamide results in increased expression of TUBB protein] (PMID 30096436)
- calpeptin inhibits the reaction [Acrylamide results in increased expression of TUBB5 protein] (PMID 29524570)
- notoginsenoside R1 inhibits the reaction [Acrylamide results in decreased expression of TXN1 protein] (PMID 31971015)
- ferrostatin-1 promotes the reaction [Acrylamide results in increased expression of VEGFA mRNA] (PMID 36154307)
- Acrylamide promotes the reaction [elaidic acid results in increased expression of XBP1 protein alternative form] (PMID 38740238)
- elaidic acid promotes the reaction [Acrylamide results in increased expression of XBP1 protein alternative form] (PMID 38740238)

Effects on cell and tissue processes:
- Acrylamide results in decreased acetylcholinesterase activity, in PC12 Cells (PMID 27920337)
- epigallocatechin gallate inhibits the reaction [Acrylamide results in decreased acetylcholinesterase activity], in PC12 Cells (PMID 27920337)
- Acrylamide results in decreased adult locomotory behavior (PMID 29607694)
- Taurine inhibits the reaction [Acrylamide results in decreased adult locomotory behavior] (PMID 29607694)
- Acrylamide affects adult walking behavior (PMID 30096436)
- Acrylamide affects adult walking behavior, in Leg (PMID 36657526)
- Acrylamide inhibits the reaction [Acrylamide affects adult walking behavior], in Leg (PMID 36657526)
- calpeptin inhibits the reaction [Acrylamide affects adult walking behavior] (PMID 30096436)
- Acrylamide affects alanine metabolic process, in Serum (PMID 29658313)
- [Acrylamide affects alanine metabolic process] which results in decreased abundance of Pantothenic Acid, in Serum (PMID 29658313)
- Acrylamide results in increased alkaline phosphatase activity, in Serum (PMID 29658313)
- Acrylamide results in increased apoptotic chromosome condensation, in Cerebellum, Purkinje Cells (PMID 33421551)
- Acrylamide promotes the reaction [elaidic acid results in increased apoptotic process], in Hepatic Stellate Cells, Cell Line, Transformed (PMID 38740238)
